A KEGG ortholog group

## Pathways
* Quorum sensing (map02024)

## Functional classification
* Enzymes > 2. Transferases > 2.3  Acyltransferases > 2.3.1  Transferring groups other than aminoacyl groups > 2.3.1.228  isovaleryl-homoserine lactone synthase
* Enzymes > 2. Transferases > 2.3  Acyltransferases > 2.3.1  Transferring groups other than aminoacyl groups > 2.3.1.229  4-coumaroyl-homoserine lactone synthase

This ortholog is acyl-homoserine lactone synthase.
KEGG ortholog K18096
Symbol: bjaI, rpaI, braI, rhiI
EC: 2.3.1.228, 2.3.1.229, 2.3.1.-

## Cross-references
* COG: COG3916

## References
* Lindemann A et al. Isovaleryl-homoserine lactone, an unusual branched-chain quorum-sensing signal from the soybean symbiont Bradyrhizobium japonicum. Proc Natl Acad Sci U S A 108:16765-70 (2011) doi:10.1073/pnas.1114125108
* Schaefer AL et al. A new class of homoserine lactone quorum-sensing signals. Nature 454:595-9 (2008) doi:10.1038/nature07088
* Ahlgren NA et al. Aryl-homoserine lactone quorum sensing in stem-nodulating photosynthetic bradyrhizobia. Proc Natl Acad Sci U S A 108:7183-8 (2011) doi:10.1073/pnas.1103821108
